MNXR144014: RXN-3185.c

Reaction: 2-oxindole-3-acetate + L-aspartate + 2 H(+) = N-(2-oxindole-3-acetyl)-L-aspartic acid + H2O
Mass and charge balanced.
Compounds:
- 2-oxindole-3-acetate (MNXM1363657; chebi:188445), C10H8NO3, charge -1, SMILES O=C([O-])CC1C(=O)NC2=C1C=CC=C2
- L-aspartate (MNXM1364497; chebi:29991), C4H6NO4, charge -1, SMILES [NH3+][C@@H](CC(=O)[O-])C(=O)[O-]
- H(+) (MNXM1; mnx:PROTON), H, charge 1, SMILES [H+]
- N-(2-oxindole-3-acetyl)-L-aspartic acid (MNXM6756; chebi:136722), C14H14N2O6, charge 0, SMILES O=C(O)C[C@H](NC(=O)CC1C(=O)NC2=C1C=CC=C2)C(=O)O
- H2O (WATER; mnx:WATER), H2O, charge 0, SMILES [H]O[H]

The same reaction in each source database:
- MetaCyc RXN-3185: (2-oxindol-3-yl)acetyl-L-aspartate + H2O => 2-oxoindole-3-acetate + L-aspartate
- ModelSEED rxn23844 (RXN-3185.c): H2O + 2-oxindole-3-acetyl-asp = L-Aspartate + 2-indolinone-3-acetate
- ModelSEED rxn33279 (RXN-3185; rxn1129_p): H2O + 2-oxindole-3-acetyl-asp = L-Aspartate + 2-indolinone-3-acetate
